Automatic matches of the figure's words to Homo sapiens gene names (unchecked): TNF, TRAF1, TRAF2, TANK, NFKB1, CHUK, IKBKB, IKBKG, MAPK9, MAPK8, EPHB2, MAPK1, MAPK3, JUN, FOS, FOSB, JUNB, JUND

Caption: TNFα promotes ET-1 production by activating the IKK complex, which, in turn, activates ERK and JNK via their direct phosphorylation; phosphorylated JNK translocates to the nucleus to activate c-Jun, which binds to the preproET-1 promoter and triggers preproET-1 mRNA and protein expression. The transcription factor (or factors) which is (are) activated by ERK to stimulate preproET-1 mRNA and protein expression remain(s) unknown. Abbreviations: TF = transcription factor, Co-A = co-activator
Paper: Tumor necrosis factor α stimulates endothelin-1 synthesis in rat hepatic stellate cells in hepatic wound healing through a novel IKK/JNK pathway. Shuxin Zhan, et al. Exp Cell Res. ;317(7):1040-1048. PMC4145587, F8
Pathway figure: Tumor necrosis factor A stimulates endothelin-1 synthesis in rat hepatic stellate cells in hepatic wound healing through a novel IKK/JNK pathway
